# hsa-miR-6812-5p

Organism: Homo sapiens
Source: miRTarBase
Content: experimentally tested microRNA to target interactions; genes are those of the organism named

Weak evidence from HITS-CLIP, PMID 19536157 (4):
ELN FXN GDE1 NUP42

Weak evidence from HITS-CLIP, PMID 23313552 (3):
APOL6, ATXN2, NPR1

Weak evidence from HITS-CLIP, PMID 23824327 (7):
THBS2, LRTOMT, RIF1, CACUL1, CRLF1, FGF19, RPH3AL

Weak evidence from HITS-CLIP, PMID 24906430 (2):
MAPK10, GLI2

Weak evidence from HITS-CLIP, PMID 27418678 (1):
MAF

Weak evidence from HITS-CLIP, PMID 28735896 (2):
SLC66A2 SNW1

Weak evidence from PAR-CLIP, PMID 20371350 (1):
- YKT6 (YKT6 vesicular SNARE protein)

Weak evidence from PAR-CLIP, PMID 21572407 (3):
MARCHF9 ADM SRPRA

Weak evidence from PAR-CLIP, PMID 22012620 (2):
TNRC6A TRIM71

Weak evidence from PAR-CLIP, PMID 23446348 (8):
- DNAJC8 (DnaJ heat shock protein family (Hsp40) member C8)
- GLRX (glutaredoxin)
- H2AC21 (H2A clustered histone 21)
- H3-4 (H3.4 histone, cluster member)
- LEAP2 (liver enriched antimicrobial peptide 2)
- PAQR3 (progestin and adipoQ receptor family member 3)
- SETBP1 (SET binding protein 1)
- ZNF321P (zinc finger protein 321, pseudogene)

Weak evidence from PAR-CLIP, PMID 23592263 (31):
- SPATA6 (spermatogenesis associated 6)
- HDGF (heparin binding growth factor)
- CSTF2 (cleavage stimulation factor subunit 2)
- UCK1 (uridine-cytidine kinase 1)
- PGPEP1 (pyroglutamyl-peptidase I)
- CABP4 (calcium binding protein 4)
- TIMCC (TIM double twin CX3C motif chaperone)
- TMEM43 (transmembrane protein 43)
- TMED10 (transmembrane p24 trafficking protein 10)
- CDH6 (cadherin 6)
- MUC17 (mucin 17, cell surface associated)
- FOXRED2 (FAD dependent oxidoreductase domain containing 2)
- UQCRH (ubiquinol-cytochrome c reductase hinge protein)
- ZBTB7A (zinc finger and BTB domain containing 7A)
- CYP2W1 (cytochrome P450 family 2 subfamily W member 1)
- PRRC2B (proline rich coiled-coil 2B)
- MAX (MYC associated transcriptional regulator X)
- SETD1B (SET domain containing 1B, histone lysine methyltransferase)
- DDX39B (DExD-box helicase 39B)
- BMP2 (bone morphogenetic protein 2)
- ASB6 (ankyrin repeat and SOCS box containing 6)
- CYP11A1 (cytochrome P450 family 11 subfamily A member 1)
- COX10 (cytochrome c oxidase assembly factor heme A:farnesyltransferase COX10)
- UBTF (upstream binding transcription factor)
- TRIM28 (tripartite motif containing 28)
- UBE2S (ubiquitin conjugating enzyme E2 S)
- SEC22C (SEC22 homolog C, vesicle trafficking protein)
- EPN1 (epsin 1)
- MDM4 (MDM4 regulator of p53)
- NAA50 (N-alpha-acetyltransferase 50, NatE catalytic subunit)
- KLHDC8A (kelch domain containing 8A)

Weak evidence from PAR-CLIP, PMID 24398324 (4):
- NCOA3 (nuclear receptor coactivator 3)
- PLCG2 (phospholipase C gamma 2)
- USH1G (USH1 protein network component sans)
- ZNF385A (zinc finger protein 385A)

Weak evidence from PAR-CLIP, PMID 26701625 (28):
TOR2A SCAMP4 PPP1R9B FBXL18 MLX ARL2 CDKN1A MPP2 TCF3 R3HDM4 CHERP MLLT1 TNRC18 GINS3 ESS2 SPRY4 SELENON LMNB2 MEF2D PLEKHM1 PDLIM5 CBX6 IP6K1 FBRS RPS6KA4
C8orf58 PABPN1 CCND1

Weak evidence from PAR-CLIP, PMID 27292025 (5):
- RHOB (ras homolog family member B)
- PPIA (peptidylprolyl isomerase A)
- RAB5C (RAB5C, member RAS oncogene family)
- FIBCD1 (fibrinogen C domain containing 1)
- MICAL2 (microtubule associated monooxygenase, calponin and LIM domain containing 2)
